PdxR3 - Nocardiaceae
Nocardiaceae, RegPrecise 3

Biological process: Pyridoxine/pyridoxal homeostasis
Regulator family: GntR/MocR
Regulator type: Transcription factor
Genomes: Rhodococcus sp. RHA1 (3 genes); Rhodococcus erythropolis PR4 (2 genes); Nocardia farcinica IFM 10152 (2 genes); Rhodococcus opacus B4 (4 genes)
Most common sites: ACGCCGGTTTCACCGAGGTGGCTC, GGTCCAGTGCCTGCGTGGTGGCTA, AGGCCAGTGCGGATCTTCTGGACT, TAGCCAAGAGGTTGATACTGGACT, CAGTCCTCTGTGGAAAAGTGGCCT, ATGCGGGCTTCACGGAAGTGGCAC

Regulated gene orthologs, most conserved first:
- pdxR3 (Transcriptional regulator, GntR/MocR family): 4 of 4 genomes (RHA1_ro05556, RER_14310, nfa53660, ROP_64330)
- COG2364 (Predicted membrane protein): 3 of 4 genomes (RHA1_ro06449, RER_23600, ROP_65020)
- COG0350 (Methylated DNA-protein cysteine methyltransferase): 2 of 4 genomes (nfa53680, ROP_56230)
